UPF1
Type: protein
Organism: Homo sapiens
Identifier: Q92900
Protein name: Regulator of nonsense transcripts 1

Curated causal relations that act on it:
1. MOV10 (RNA helicase MOV-10) up-regulates the activity of UPF1 by binding.
  Evidence (PMID 27016603; Homo sapiens): MOV10 has been shown to promote mRNA degradation by associating with UPF1, this activity requires the helicase activity of MOV10.
2. UPF2 (Regulator of nonsense transcripts 2) up-regulates the activity of UPF1 by binding.
  Evidence (PMID 18066079; in vitro): UPF2 and UPF3b increase UPF1 ATPase activity
3. UPF3B (Regulator of nonsense transcripts 3B) up-regulates the activity of UPF1 by binding.
  Evidence (PMID 18066079; in vitro): UPF2 and UPF3b increase UPF1 ATPase activity
4. AKT1 (RAC-alpha serine/threonine-protein kinase) up-regulates the activity of UPF1 by phosphorylation at Thr151 (FCNGRGNtSGSHIVN).
  Evidence (PMID 35675814; Homo sapiens, HEK-293T cell): AKT-Mediated UPF1 Phosphorylation at T151 Promotes UPF1 Helicase Activity
5. AKT2 (RAC-beta serine/threonine-protein kinase) up-regulates the activity of UPF1 by phosphorylation at Thr151 (FCNGRGNtSGSHIVN).
  Evidence (PMID 35675814; Homo sapiens, HEK-293T cell): AKT-Mediated UPF1 Phosphorylation at T151 Promotes UPF1 Helicase Activity
6. AKT3 (RAC-gamma serine/threonine-protein kinase) up-regulates the activity of UPF1 by phosphorylation at Thr151 (FCNGRGNtSGSHIVN).
  Evidence (PMID 35675814; Homo sapiens, HEK-293T cell): AKT-Mediated UPF1 Phosphorylation at T151 Promotes UPF1 Helicase Activity
7. ATR (Serine/threonine-protein kinase ATR) up-regulates the activity of UPF1 by phosphorylation.
  Evidence (PMID 29192227; Homo sapiens): Phosphorylation of UPF1 by the PIKKs SMG1, ATM and ATR is stimulated in response to DNA damage.
8. SMG1 (Serine/threonine-protein kinase SMG1) up-regulates UPF1 by phosphorylation at Ser1089 (GLSQPELsQDSYLGD), Thr28 (AELLGADtQGSEFEF), Ser1107 (SQIDVALsQDSTYQG).
  Evidence (PMID 23356578; Homo sapiens): Smg-1 directly phosphorylates upf1 helicase, another key component of nmd, upon recognition of ptc on postspliced mrna during the initial round of translation. Phosphorylated-upf1 recruits the smg-5/smg-7 complex to induce ribosome dissociation and decapping-mediated decay. T28 and s1096 are responsible for phospho-specific recruitment of smg-6 to the n-terminal conserved region, and the smg-5/smg-7 heterodimer complex to the c-terminal sq-rich region of upf1, respectively